Data on one enzyme class from the literature (BRENDA) (part 10 of 10)

Xu, G.; Zhu, C.; Li, A.; Ni, Y.; Han, R.; Zhou, J.; Ni, Y. Engineering an alcohol dehydrogenase for balancing kinetics in NADPH regeneration with 1,4-butanediol as a cosubstrate (2019), ACS Sust. Chem. Eng., 7, 15706-15714 .
Organisms: Vanderwaltozyma polyspora
Substrates and products: 1,4-butanediol + NADP+ <=> 4-hydroxybutanal + NADPH + H+; 1,5-pentanediol + NADP+ <=> 5-hydroxypentanal + NADPH + H+; 1,6-hexanediol + NADP+ <=> 6-hydroxyhexanal + NADPH + H+; 2-hydroxytetrahydrofuran + NADP+ => 2-oxotetrahydrofuran + NADPH + H+; the oxidation of 1,4-BD to 4-hydroxybutanal is the first, reversible, rate-limiting step in the NADPH regeneration system with 1,4-butanediol (1,4-BD). It is followed by spontaneous formation of 2-hydroxytetrahydrofuran (2-HTHF) from 4-hydroxybutanal via cyclization. The second enzymatic step, the reduction of 2-HTHF into gamma-butyrolactone, is irreversible, liberating 2 equiv. of NAD(P)H
Cofactors: NADP+; NADPH
KM: kinetic analysis of recombinant wild-type an d mutant enzymes, overview; 0.0648 mM for NADP+ (pH 9.5, 30°C, recombinant wild-type enzyme, with 2-hydroxytetrahydrofuran); 0.0768 mM for NADP+ (pH 9.5, 30°C, recombinant mutant V127M, with 2-hydroxytetrahydrofuran); 0.0807 mM for NADP+ (pH 9.5, 30°C, recombinant mutant V84I/Y127M, with 2-hydroxytetrahydrofuran); 0.1 mM for NADP+ (pH 9.5, 30°C, recombinant mutant S196A/F197W, with 2-hydroxytetrahydrofuran); 0.107 mM for NADP+ (pH 9.5, 30°C, recombinant mutant F197W, with 2-hydroxytetrahydrofuran); 0.107 mM for NADP+ (pH 9.5, 30°C, recombinant mutant V127C, with 2-hydroxytetrahydrofuran); 0.159 mM for NADP+ (pH 9.5, 30°C, recombinant mutant V84I, with 2-hydroxytetrahydrofuran); 0.456 mM for NADP+ (pH 9.5, 30°C, recombinant mutant S196A, with 2-hydroxytetrahydrofuran); 0.462 mM for NADP+ (pH 9.5, 30°C, recombinant mutant V84I/Y127C, with 2-hydroxytetrahydrofuran); 0.565 mM for NADP+ (pH 9.5, 30°C, recombinant mutant Y127C/S196A, with 2-hydroxytetrahydrofuran); 0.85 mM for 2-hydroxytetrahydrofuran (pH 9.5, 30°C, recombinant mutant S196A/F197W); 1.55 mM for 2-hydroxytetrahydrofuran (pH 9.5, 30°C, recombinant mutant S196A); 1.59 mM for 2-hydroxytetrahydrofuran (pH 9.5, 30°C, recombinant mutant F197W); 1.9 mM for 2-hydroxytetrahydrofuran (pH 9.5, 30°C, recombinant mutant V84I); 2.23 mM for 2-hydroxytetrahydrofuran (pH 9.5, 30°C, recombinant wild-type enzyme); 2.4 mM for 2-hydroxytetrahydrofuran (pH 9.5, 30°C, recombinant mutant V127C); 4.39 mM for 2-hydroxytetrahydrofuran (pH 9.5, 30°C, recombinant mutant V84I/Y127M); 4.7 mM for 2-hydroxytetrahydrofuran (pH 9.5, 30°C, recombinant mutant V84I/Y127C); 5.9 mM for 2-hydroxytetrahydrofuran (pH 9.5, 30°C, recombinant mutant V127M); 6.38 mM for 2-hydroxytetrahydrofuran (pH 9.5, 30°C, recombinant mutant Y127C/S196A); 15.1 mM for 1,4-Butanediol (pH 9.5, 30°C, recombinant mutant V84I/Y127M)
kcat: 0.000038 s-1 for 2-hydroxytetrahydrofuran (pH 9.5, 30°C, recombinant mutant S196A); 0.000053 s-1 for 2-hydroxytetrahydrofuran (pH 9.5, 30°C, recombinant mutant V84I/Y127C); 0.000062 s-1 for 2-hydroxytetrahydrofuran (pH 9.5, 30°C, recombinant mutant Y127C/S196A); 0.000074 s-1 for 2-hydroxytetrahydrofuran (pH 9.5, 30°C, recombinant mutant S196A/F197W); 0.000077 s-1 for 2-hydroxytetrahydrofuran (pH 9.5, 30°C, recombinant mutant V127C); 0.00014 s-1 for 2-hydroxytetrahydrofuran (pH 9.5, 30°C, recombinant mutant V84I/Y127M); 0.00018 s-1 for 2-hydroxytetrahydrofuran (pH 9.5, 30°C, recombinant mutant F197W); 0.00022 s-1 for 2-hydroxytetrahydrofuran (pH 9.5, 30°C, recombinant mutant V84I); 0.00039 s-1 for 2-hydroxytetrahydrofuran (pH 9.5, 30°C, recombinant mutant V127M); 0.00044 s-1 for 2-hydroxytetrahydrofuran (pH 9.5, 30°C, recombinant wild-type enzyme); 0.502 s-1 for 1,4-Butanediol (pH 9.5, 30°C, mutant V84I/Y127M)
kcat/KM: 0.0000032 mM-1 s-1 for 2-hydroxytetrahydrofuran (pH 9.5, 30°C, recombinant mutant V127C); 0.0000066 mM-1 s-1 for 2-hydroxytetrahydrofuran (pH 9.5, 30°C, recombinant mutant V127M); 0.0000097 mM-1 s-1 for 2-hydroxytetrahydrofuran (pH 9.5, 30°C, recombinant mutant Y127C/S196A); 0.000011 mM-1 s-1 for 2-hydroxytetrahydrofuran (pH 9.5, 30°C, recombinant mutant V84I/Y127C); 0.000012 mM-1 s-1 for 2-hydroxytetrahydrofuran (pH 9.5, 30°C, recombinant mutant V84I); 0.000032 mM-1 s-1 for 2-hydroxytetrahydrofuran (pH 9.5, 30°C, recombinant mutant V84I/Y127M); 0.000087 mM-1 s-1 for 2-hydroxytetrahydrofuran (pH 9.5, 30°C, recombinant mutant S196A/F197W); 0.00011 mM-1 s-1 for 2-hydroxytetrahydrofuran (pH 9.5, 30°C, recombinant mutant F197W); 0.0002 mM-1 s-1 for 2-hydroxytetrahydrofuran (pH 9.5, 30°C, recombinant wild-type enzyme); 0.00025 mM-1 s-1 for 2-hydroxytetrahydrofuran (pH 9.5, 30°C, recombinant mutant S196A); 0.033 mM-1 s-1 for 1,4-Butanediol (pH 9.5, 30°C, mutant V84I/Y127M)
Variants: F197W (site-directed mutagenesis, kinetics compared to the wild-type enzyme); engineering an alcohol dehydrogenase for balancing kinetics in NADPH regeneration with 1,4-butanediol as a cosubstrate. Identification of the key residues of KpADH by molecular dynamics simulations; S196A (site-directed mutagenesis, kinetics compared to the wild-type enzyme); S196A/F197W (site-directed mutagenesis, kinetics compared to the wild-type enzyme); V84I (site-directed mutagenesis, kinetics compared to the wild-type enzyme); V84I/Y127M (site-directed mutagenesis, mutant KpADHV84I/Y127M exhibits a lower KM of 15.1 mM and a higher kcat of 30.1/ min than wild-type KpADH. The ratio of kcat/KM toward 2-hydroxytetrahydrofuran (2-HTHF), in comparison to 1,4-BD, in KpADHV84I/Y127M is dramatically reduced by almost 100fold compared to wild-type KpADH, which is advantageous for NADPH regeneration); V84I/Y12C (site-directed mutagenesis, kinetics compared to the wild-type enzyme); Y127C (site-directed mutagenesis, kinetics compared to the wild-type enzyme); Y127C/S196A (site-directed mutagenesis, kinetics compared to the wild-type enzyme); Y127M (site-directed mutagenesis, kinetics compared to the wild-type enzyme)
pH optimum: 9.5
Temperature optimum: 30 °C
Cloning: recombinant expression of His-tagged wild-type and mutant enzymes in Escherichia coli strain BL(DE3)
Purification: recombinant His-tagged wild-type and mutant enzymes from Escherichia coli strain BL(DE3) by nickel affinity chromatography
Application: synthesis (engineering ADHs for regenerating NADPH by oxidation of diols)

Larson, S.; Jones, J.; McPherson, A. The structure of an iron-containing alcohol dehydrogenase from a hyperthermophilic archaeon in two chemical states (2019), Acta Crystallogr. Sect. F, 75, 217-226 .
Organisms: Thermococcus thioreducens
Substrates and products: 1,4-butanediol + NADP+ <=> 4-hydroxybutanal + NADPH + H+
Cofactors: the coenzyme is in an extended conformation, a feature that is common to the large superfamily of NADH-dependent dehydrogenases that share a classical nucleotide-binding domain. A long broad tunnel passes entirely through the enzyme between the two domains, completely encapsulating the coenzyme; NADP+; NADPH
Metals and ions: Fe2+ required, the iron is internally sequestered, and is bound entirely by amino acids from one domain: three histidines and one aspartic acid. The monoclinic and orthorhombic asymmetric units one molecule contained iron and an NADP molecule, while the other do not. The tetragonal crystals lack both iron and NADP+
Subunits: dimer x * 41500, SDS-PAGE
Crystal structure: purified enzyme in unit cells belonging to space groups P21, P212121 and P43212 (monoclinic, orthorhombic, and tetragonal crystals), vapour diffusion method, mixing of 0.0012 ml of 10 mg/ml protein in 50 mM Tris, pH 7.5, and 50 mM NaCl, with 600 nl of reservoir solution containing 8% PEG 4000, pH 4.2-4.5, in a protein:reservoir ratio of 2:1 (1:1 for the tetragonal crystals), at 20°C, X-ray diffraction structure determination and analysis at 2.4 A, 2.1 A, and 1.9 A resolution, respectively, modeling by molecular replacement using the FeADH from Thermotoga maritima as a template
Cloning: gene A3L14_07690, recombinant enzyme expression in Escherichia coli strain Rosetta2
Purification: recombinant enzyme from Escherichia coli strain Rosetta2 by heat treatment for 30 min at 75°C, the supernatant is further purified by cation exchange and anion exchange chromatography, ultrafiltration, and gel filtration

Xu, J.; Zhou, H.; Yu, H.; Deng, T.; Wang, Z.; Zhang, H.; Wu, J.; Yang, L. Computational design of highly stable and soluble alcohol dehydrogenase for NADPH regeneration (2021), Bioresour. Bioprocess., 8, 12 .
Organisms: Clostridium beijerinckii
Substrates and products: 1-(3,4,5-trifluorophenyl)ethan-1-one + NADPH + H+ <=> (1S)-1-(3,4,5-trifluorophenyl)ethan-1-ol + NADP+ (product: 90.8% conversion, 99% ee); 1-(3-chlorophenyl)ethan-1-one + NADPH + H+ <=> (1S)-1-(3-chlorophenyl)ethan-1-ol + NADP+ (product: 99.5% conversion, 99% ee); 1-(4-fluorophenyl)ethan-1-one + NADPH + H+ <=> (1S)-1-(4-fluorophenyl)ethan-1-ol + NADP+ (product: 99.5% conversion, 99% ee); 1-(4-methylphenyl)ethan-1-one + NADPH + H+ <=> (1S)-1-(4-methylphenyl)ethan-1-ol + NADP+ (product: 99.5% conversion, 99% ee); 1-phenylethan-1-one + NADPH + H+ <=> (1S)-1-phenylethan-1-ol + NADP+ (product: 99.5% conversion, 99% ee); the enatiomeric excess with all substrates is over 99%
Cofactors: NADP+; NADPH
Metals and ions: Zn2+ (required)
Specific activity: activity of the crude recombinant mutant CbADH-6M is 46.3 U/ml, that of the crude recombinant wild-type enzyme is 2.9 U/ml
Localisation: soluble
Variants: computational design of highly stable and soluble alcohol dehydrogenase mutants for NADPH regeneration, several mutants are created and evaluated, overview. A NADP+-specific ADH from Clostridium beijerinckii is engineered for cofactor recycling using an automated algorithm. The mutant is selected for large-scale production and industrial usage; S24P/G182A/G196A/H222D/S250E/S254R (the mutant CbADH-6M exhibits a favorable soluble and highly active expression with an activity of 46.3 U/ml, which is 16times higher than the wild-type (2.9 U/ml) and a more stable protein conformation with an enhanced thermal stability. The activity of CbADH-6M is upgraded to 2401.8 U/ml by high cell density fermentation strategy using recombinant Escherichia coli. Improving CbADH solubility by chaperone buffering. The efficiency for NADPH regeneration of the mutant enzyme is testified in the synthesis of some fine chiral aromatic alcohols coupling with another ADH from Lactobacillus kefir (LkADH). Method optimization, overview. Although the Asp225-His222 salt bridge in the original wild-type CbADH protein disappears due to the amino acid substitution H222D, the replacement of H222D, S250E and S254R leads to the formation of four new salt bridges including Arg254-Glu250, Arg254-Asp225, Arg254-Glu280 and Arg254-Asp222, which constitute a salt bridge network centered on Arg254)
Subunits: dimer
pH optimum: 7.5 (assay at)
Temperature optimum: 35 °C (assay at)
Thermal stability: 63.7 °C (half-life of the wild-type enzyme is 60 min); 66.8 °C (half-life of the enzyme mutant CbADH-6M is 60 min)
Cloning: recombinant expression of N-terminally His-tagged enzyme in Escherichia coli strain BL21(DE3)

Liu, X.; Dong, Y.; Zhang, J.; Zhang, A.; Wang, L.; Feng, L. Two novel metal-independent long-chain alkyl alcohol dehydrogenases from Geobacillus thermodenitrificans NG80-2 (2009), Microbiology, 155, 2078-2085 .
Organisms: Geobacillus thermodenitrificans, Geobacillus thermodenitrificans NG80-2
Substrates and products: 1,3-propanediol + 2 NADP+ + H2O <=> propanedial + 2 NADPH + 2 H+ [Geobacillus thermodenitrificans]; acetaldehyde + NADPH + H+ <=> ethanol + NADP+ [Geobacillus thermodenitrificans, Geobacillus thermodenitrificans NG80-2]; acetone + NADP+ <=> propan-2-ol + NADPH + H+ [Geobacillus thermodenitrificans]; butan-1-ol + NADP+ <=> butanal + NADPH + H+ [Geobacillus thermodenitrificans, Geobacillus thermodenitrificans NG80-2]; decan-1-ol + NADP+ <=> decanal + NADPH + H+ [Geobacillus thermodenitrificans]; decanal + NADP+ <=> decan-1-ol + NADPH + H+ [Geobacillus thermodenitrificans]; dodecan-1-ol + NADP+ <=> dodecanal + NADPH + H+ [Geobacillus thermodenitrificans]; dodecanal + NADP+ <=> dodecan-1-ol + NADPH + H+ [Geobacillus thermodenitrificans]; eicosan-1-ol + NADP+ <=> n-eicosanal + NADPH + H+ [Geobacillus thermodenitrificans]; ethanol + NADP+ <=> acetaldehyde + NADPH + H+ (ethanol is the best substrate) [Geobacillus thermodenitrificans, Geobacillus thermodenitrificans NG80-2]; formaldehyde + NADPH + H+ <=> methanol + NADP+ [Geobacillus thermodenitrificans]; glycerol + NADP+ <=> dihydroxyacetone + NADPH + H+ [Geobacillus thermodenitrificans, Geobacillus thermodenitrificans NG80-2]; hexadecan-1-ol + NADP+ <=> hexadecanal + NADPH + H+ [Geobacillus thermodenitrificans]; hexan-1-ol + NADP+ <=> hexanal + NADPH + H+ [Geobacillus thermodenitrificans]; isoamylalcohol + NADP+ <=> 3-methylbutanal + NADPH + H+ [Geobacillus thermodenitrificans]; isopropanol + NADP+ <=> propan-2-one + NADPH + H+ [Geobacillus thermodenitrificans]; methanol + NAD+ <=> formaldehyde + NADH + H+ [Geobacillus thermodenitrificans, Geobacillus thermodenitrificans NG80-2]; octacosan-1-ol + NADP+ <=> octacosanal + NADPH + H+ [Geobacillus thermodenitrificans]; octadecan-1-ol + NADP+ <=> octadecanal + NADPH + H+ [Geobacillus thermodenitrificans]; octan-1-ol + NADP+ <=> octanal + NADPH + H+ [Geobacillus thermodenitrificans]; octanal + NADP+ <=> octan-1-ol + NADPH + H+ [Geobacillus thermodenitrificans]; tetracosanol-1-ol + NADP+ <=> tetracosanal + NADPH + H+ [Geobacillus thermodenitrificans]; tetradecan-1-ol + NADP+ <=> tetradecanal + NADPH + H+ [Geobacillus thermodenitrificans]; triacontan-1-ol + NADP+ <=> triacontanal + NADPH + H+ [Geobacillus thermodenitrificans]
Cofactors: NAD+ (NADP+ is about 4fold preferred over NADP+) [Geobacillus thermodenitrificans]; NADP+ (NADP+ is about 4fold preferred over NADP+) [Geobacillus thermodenitrificans]; NADPH [Geobacillus thermodenitrificans]
Metals and ions: Fe2+ (1 mM, 168.9% of initial activity) [Geobacillus thermodenitrificans]; purified enzyme does not contain a significant amount of Fe, Ca, Co, Cu, Mg, Mn or Zn [Geobacillus thermodenitrificans]; Na+ (1 mM, 103.8% of initial activity) [Geobacillus thermodenitrificans]
Activators (+): EDTA (1 mM, 109.1% of initial activity) [Geobacillus thermodenitrificans]
Inhibitors (-): Al3+ (1 mM, 14.7% of initial activity) [Geobacillus thermodenitrificans]; Ca2+ (1 mM, 0% of initial activity) [Geobacillus thermodenitrificans]; Co2+ (1 mM, 68.7% of initial activity) [Geobacillus thermodenitrificans]; Cu2+ (1 mM, 14.0% of initial activity) [Geobacillus thermodenitrificans]; K+ (1 mM, 82.3% of initial activity) [Geobacillus thermodenitrificans]; Mg2+ (1 mM, 0.3% of initial activity) [Geobacillus thermodenitrificans]; Mn2+ (1 mM, 23.4% of initial activity) [Geobacillus thermodenitrificans]; Ni2+ (1 mM, 18.2% of initial activity) [Geobacillus thermodenitrificans]; SDS (1 mM,0% of initial activity) [Geobacillus thermodenitrificans]; Zn2+ (1 mM, 14.1% of initial activity) [Geobacillus thermodenitrificans]
KM: 0.84 mM for NADH (cosubstrate octanal, pH 8, 60°C) [Geobacillus thermodenitrificans]; 1.15 mM for octanal (pH 8, 60°C) [Geobacillus thermodenitrificans]; 1.44 mM for NAD+ (cosubstrate octan-1-ol, pH 8, 60°C) [Geobacillus thermodenitrificans]; 2.25 mM for acetaldehyde (pH 8, 60°C) [Geobacillus thermodenitrificans]; 2.4 mM for NADP+ (cosubstrate octan-1-ol, pH 8, 60°C) [Geobacillus thermodenitrificans]; 3.88 mM for octan-1-ol (pH 8, 60°C) [Geobacillus thermodenitrificans]; 37.6 mM for ethanol (pH 8, 60°C) [Geobacillus thermodenitrificans]
kcat: 38.5 s-1 for NAD+ (cosubstrate octan-1-ol, pH 8, 60°C) [Geobacillus thermodenitrificans]; 136.2 s-1 for ethanol (pH 8, 60°C) [Geobacillus thermodenitrificans]; 138.1 s-1 for acetaldehyde (pH 8, 60°C) [Geobacillus thermodenitrificans]; 260.7 s-1 for octan-1-ol (pH 8, 60°C) [Geobacillus thermodenitrificans]; 283.1 s-1 for NADP+ (cosubstrate octan-1-ol, pH 8, 60°C) [Geobacillus thermodenitrificans]; 518.4 s-1 for octanal (pH 8, 60°C) [Geobacillus thermodenitrificans]; 4808.2 s-1 for NADH (cosubstrate octanal, pH 8, 60°C) [Geobacillus thermodenitrificans]
kcat/KM: 3.62 mM-1 s-1 for ethanol (pH 8, 60°C) [Geobacillus thermodenitrificans]; 26.7 mM-1 s-1 for NAD+ (cosubstrate octan-1-ol, pH 8, 60°C) [Geobacillus thermodenitrificans]; 61.4 mM-1 s-1 for acetaldehyde (pH 8, 60°C) [Geobacillus thermodenitrificans]; 67.2 mM-1 s-1 for octan-1-ol (pH 8, 60°C) [Geobacillus thermodenitrificans]; 119.9 mM-1 s-1 for NADP+ (cosubstrate octan-1-ol, pH 8, 60°C) [Geobacillus thermodenitrificans]; 450.8 mM-1 s-1 for octanal (pH 8, 60°C) [Geobacillus thermodenitrificans]; 5724 mM-1 s-1 for NADH (cosubstrate octanal, pH 8, 60°C) [Geobacillus thermodenitrificans]
Specific activity: 363.6 µmol/min/mg (substrate octan-1-ol, cosubstrate NADP+, pH 8, 60°C) [Geobacillus thermodenitrificans]
Subunits: dimer (2 * 45000, SDS-PAGE, 2 * 42804, calculated from sequence) [Geobacillus thermodenitrificans]
Molecular weight: 90000 Da (PAGE) [Geobacillus thermodenitrificans]
pH optimum: 8 [Geobacillus thermodenitrificans]
pH range: 6-9 [Geobacillus thermodenitrificans]
Temperature optimum: 60 °C [Geobacillus thermodenitrificans]
Temperature range: 50-65 °C [Geobacillus thermodenitrificans]
Thermal stability: 60 °C (14 h, more than 50% of initial activity) [Geobacillus thermodenitrificans]
Cloning: expression in Escherichia coli [Geobacillus thermodenitrificans]
Purification: recombinant enzyme, purification by nickel ion affinity chromatography [Geobacillus thermodenitrificans]

Enzyme: EC 1.1.1.2: alcohol dehydrogenase (NADP+).
Xu 2019, Names used: KpADH; NADP+-dependent alcohol dehydrogenase
Larson 2019, Protein: AMR53_06445;SAMN05216170_0411 (A0A0Q2QQL1)
Larson 2019, Names used: A3L14_07690; FeADH; iron-containing alcohol dehydrogenase
Xu 2021, Names used: CbADH; NADPH-dependent ADH
Liu 2009c, Protein: adh2 (A4ISB9) (cf. EC 1.1.1.192) [Geobacillus thermodenitrificans, Geobacillus thermodenitrificans NG80-2]
Liu 2009c, Names used: ADH2 [Geobacillus thermodenitrificans]